Caption: The nitrate–nitrite–NO pathway and simplified nitrite chemical biology in the vasculature. The nitrate–nitrite–NO path is a complementary route for NO generation in the vasculature that occurs under hypoxic conditions, when canonical NO generation at normoxia from eNOS (upper left) is less effective. Nitrate is ingested (upper right) from various foods including beetroot and leafy greens. Oral bacteria in the salivary glands reduce nitrate to nitrite, which is subsequently swallowed, traversing the oesophagus and into the acidic gastric fluids and into GI tract (hollow arrowheads). Some of the nitrite (as nitrous acid) may dehydrate and disproportionate (Equations and in text) to generate NO in the stomach. Orally swallowed nitrite has been suggested to be bioactivated in the stomach under non‐enzymic acidic conditions. Nitrite may also escape the GI tract and enter the circulation (bottom right). Numerous reactions occur in RBCs (centre left), especially at the point of artery‐to‐vein transport (Hb is ~50% O2‐saturated or P 50) where the nitrite reduction rate by deoxyHb is maximized. NiR activity yields metHb and an equivalent of NO (Equation ). metHb reacts with nitrite to form a radical NO2•‐bound ferrohaem, which reacts rapidly with NO to generate N2O3 (Figure , path a), responsible for RSNO formation (Equation ). N2O3 is one mechanism by which NO is proposed to escape from the RBC and generate NO (Equation ) in the smooth muscle. NO may also be autocaptured by deoxyHb generating ferrous nitrosyl‐Hb (Equation , not shown) and subsequently released via oxidative nitrosylation (Equations and , not shown), or NO may react with oxyHb to liberate nitrate (Equation ). The nitrate is secreted from the plasma into the salivary glands (upper right), starting the process anew. XO and eNOS found in both endothelial cells and the surface of RBCs have been suspected to generate NO from nitrite, but only under hypoxic and more acidic conditions (bottom left). Finally, nitrite is generated by the copper plasma protein ceruloplasmin from NO, preventing dioxygenation to nitrate or reductive nitrosylation by ferrihaems (not shown).
Paper: Nitrite and nitrate chemical biology and signalling. Anthony W DeMartino, et al. Br J Pharmacol. 2019 Jan;176(2):228-245. PMC6295445, F5
Pathway figure: The nitrate–nitrite–NO pathway and simplified nitrite chemical biology in the vasculature
